GINsim logical model, repository sybila/biodivine-boolean-models: MAPK_red1_19june2013 (part 4 of 5)

Model Generated by GINsim on 21 June 2013 12:42:26 CEST, by removing the following nodes: MEK1_2, PLCG, AP1, GAB1, TGFBR, ATF2, GRB2, MDM2, SOS, ATM, p21, PDK1, p38, TAOK, PPP2CA, BCL2, RSK, JNK, ELK1, SPRY, FOXO3, MTK1, RAS, MYC, RAF, p70, CREB, MAX, JUN, SMAD, MAP3K1_3, DUSP1, PKC, GADD45, FOS, TAK1

Logical model representing MAPK cascades activation following EGFR, FGFR3, TGFBR and DNA damage stimuli.
Proliferation, Apoptosis and Growth arrest outputs (in blue) provide a readout of the contributions of the three main MAPK pathways (ERK, p38, JNK) to cell fate decision.
Input signals are emphasised in pink, whereas the reference MAPK are emphasised in lila.

ge, ERK, TGFBR_stimulus}; level 1 if active inputs are exactly {FRS2, MSK, DNA_damage, p53, TGFBR_stimulus}; level 1 if active inputs are exactly {FRS2, MSK, DNA_damage, p53, ERK, TGFBR_stimulus}; level 1 if active inputs are exactly {FRS2, AKT, DNA_damage, TGFBR_stimulus}; level 1 if active inputs are exactly {FRS2, AKT, DNA_damage, ERK, TGFBR_stimulus}; level 1 if active inputs are exactly {FRS2, AKT, DNA_damage, p53, TGFBR_stimulus}; level 1 if active inputs are exactly {FRS2, AKT, DNA_damage, p53, ERK, TGFBR_stimulus}; level 1 if active inputs are exactly {FRS2, AKT, MSK, DNA_damage, TGFBR_stimulus}; level 1 if active inputs are exactly {FRS2, AKT, MSK, DNA_damage, ERK, TGFBR_stimulus}; level 1 if active inputs are exactly {FRS2, AKT, MSK, DNA_damage, p53, TGFBR_stimulus}; level 1 if active inputs are exactly {FRS2, AKT, MSK, DNA_damage, p53, ERK, TGFBR_stimulus}; level 1 if active inputs are exactly {FRS2, EGFR, DNA_damage, TGFBR_stimulus}; level 1 if active inputs are exactly {FRS2, EGFR, DNA_damage, ERK, TGFBR_stimulus}; level 1 if active inputs are exactly {FRS2, EGFR, DNA_damage, p53, TGFBR_stimulus}; level 1 if active inputs are exactly {FRS2, EGFR, DNA_damage, p53, ERK, TGFBR_stimulus}; level 1 if active inputs are exactly {FRS2, EGFR, MSK, DNA_damage, TGFBR_stimulus}; level 1 if active inputs are exactly {FRS2, EGFR, MSK, DNA_damage, ERK, TGFBR_stimulus}; level 1 if active inputs are exactly {FRS2, EGFR, MSK, DNA_damage, p53, TGFBR_stimulus}; level 1 if active inputs are exactly {FRS2, EGFR, MSK, DNA_damage, p53, ERK, TGFBR_stimulus}; level 1 if active inputs are exactly {FRS2, EGFR, AKT, DNA_damage, TGFBR_stimulus}; level 1 if active inputs are exactly {FRS2, EGFR, AKT, DNA_damage, ERK, TGFBR_stimulus}; level 1 if active inputs are exactly {FRS2, EGFR, AKT, DNA_damage, p53, TGFBR_stimulus}; level 1 if active inputs are exactly {FRS2, EGFR, AKT, DNA_damage, p53, ERK, TGFBR_stimulus}; level 1 if active inputs are exactly {FRS2, EGFR, AKT, MSK, DNA_damage, TGFBR_stimulus}; level 1 if active inputs are exactly {FRS2, EGFR, AKT, MSK, DNA_damage, ERK, TGFBR_stimulus}; level 1 if active inputs are exactly {FRS2, EGFR, AKT, MSK, DNA_damage, p53, TGFBR_stimulus}; level 1 if active inputs are exactly {FRS2, EGFR, AKT, MSK, DNA_damage, p53, ERK, TGFBR_stimulus}; level 1 if active inputs are exactly {p14, DNA_damage, TGFBR_stimulus}; level 1 if active inputs are exactly {p14, DNA_damage, ERK, TGFBR_stimulus}; level 1 if active inputs are exactly {p14, DNA_damage, p53, TGFBR_stimulus}; level 1 if active inputs are exactly {p14, DNA_damage, p53, ERK, TGFBR_stimulus}; level 1 if active inputs are exactly {p14, MSK, DNA_damage, TGFBR_stimulus}; level 1 if active inputs are exactly {p14, MSK, DNA_damage, ERK, TGFBR_stimulus}; level 1 if active inputs are exactly {p14, MSK, DNA_damage, p53, TGFBR_stimulus}; level 1 if active inputs are exactly {p14, MSK, DNA_damage, p53, ERK, TGFBR_stimulus}; level 1 if active inputs are exactly {p14, AKT, DNA_damage, TGFBR_stimulus}; level 1 if active inputs are exactly {p14, AKT, DNA_damage, ERK, TGFBR_stimulus}; level 1 if active inputs are exactly {p14, AKT, DNA_damage, p53, TGFBR_stimulus}; level 1 if active inputs are exactly {p14, AKT, DNA_damage, p53, ERK, TGFBR_stimulus}; level 1 if active inputs are exactly {p14, AKT, MSK, DNA_damage, TGFBR_stimulus}; level 1 if active inputs are exactly {p14, AKT, MSK, DNA_damage, ERK, TGFBR_stimulus}; level 1 if active inputs are exactly {p14, AKT, MSK, DNA_damage, p53, TGFBR_stimulus}; level 1 if active inputs are exactly {p14, AKT, MSK, DNA_damage, p53, ERK, TGFBR_stimulus}; level 1 if active inputs are exactly {p14, EGFR, DNA_damage, TGFBR_stimulus}; level 1 if active inputs are exactly {p14, EGFR, DNA_damage, ERK, TGFBR_stimulus}; level 1 if active inputs are exactly {p14, EGFR, DNA_damage, p53, TGFBR_stimulus}; level 1 if active inputs are exactly {p14, EGFR, DNA_damage, p53, ERK, TGFBR_stimulus}; level 1 if active inputs are exactly {p14, EGFR, MSK, DNA_damage, TGFBR_stimulus}; level 1 if active inputs are exactly {p14, EGFR, MSK, DNA_damage, ERK, TGFBR_stimulus}; level 1 if active inputs are exactly {p14, EGFR, MSK, DNA_damage, p53, TGFBR_stimulus}; level 1 if active inputs are exactly {p14, EGFR, MSK, DNA_damage, p53, ERK, TGFBR_stimulus}; level 1 if active inputs are exactly {p14, EGFR, AKT, DNA_damage, TGFBR_stimulus}; level 1 if active inputs are exactly {p14, EGFR, AKT, DNA_damage, ERK, TGFBR_stimulus}; level 1 if active inputs are exactly {p14, EGFR, AKT, DNA_damage, p53, TGFBR_stimulus}; level 1 if active inputs are exactly {p14, EGFR, AKT, DNA_damage, p53, ERK, TGFBR_stimulus}; level 1 if active inputs are exactly {p14, EGFR, AKT, MSK, DNA_damage, TGFBR_stimulus}; level 1 if active inputs are exactly {p14, EGFR, AKT, MSK, DNA_damage, ERK, TGFBR_stimulus}; level 1 if active inputs are exactly {p14, EGFR, AKT, MSK, DNA_damage, p53, TGFBR_stimulus}; level 1 if active inputs are exactly {p14, EGFR, AKT, MSK, DNA_damage, p53, ERK, TGFBR_stimulus}; level 1 if active inputs are exactly {p14, FRS2, DNA_damage, TGFBR_stimulus}; level 1 if active inputs are exactly {p14, FRS2, DNA_damage, ERK, TGFBR_stimulus}; level 1 if active inputs are exactly {p14, FRS2, DNA_damage, p53, TGFBR_stimulus}; level 1 if active inputs are exactly {p14, FRS2, DNA_damage, p53, ERK, TGFBR_stimulus}; level 1 if active inputs are exactly {p14, FRS2, MSK, DNA_damage, TGFBR_stimulus}; level 1 if active inputs are exactly {p14, FRS2, MSK, DNA_damage, ERK, TGFBR_stimulus}; level 1 if active inputs are exactly {p14, FRS2, MSK, DNA_damage, p53, TGFBR_stimulus}; level 1 if active inputs are exactly {p14, FRS2, MSK, DNA_damage, p53, ERK, TGFBR_stimulus}; level 1 if active inputs are exactly {p14, FRS2, AKT, DNA_damage, TGFBR_stimulus}; level 1 if active inputs are exactly {p14, FRS2, AKT, DNA_damage, ERK, TGFBR_stimulus}; level 1 if active inputs are exactly {p14, FRS2, AKT, DNA_damage, p53, TGFBR_stimulus}; level 1 if active inputs are exactly {p14, FRS2, AKT, DNA_damage, p53, ERK, TGFBR_stimulus}; level 1 if active inputs are exactly {p14, FRS2, AKT, MSK, DNA_damage, TGFBR_stimulus}; level 1 if active inputs are exactly {p14, FRS2, AKT, MSK, DNA_damage, ERK, TGFBR_stimulus}; level 1 if active inputs are exactly {p14, FRS2, AKT, MSK, DNA_damage, p53, TGFBR_stimulus}; level 1 if active inputs are exactly {p14, FRS2, AKT, MSK, DNA_damage, p53, ERK, TGFBR_stimulus}; level 1 if active inputs are exactly {p14, FRS2, EGFR, DNA_damage, TGFBR_stimulus}; level 1 if active inputs are exactly {p14, FRS2, EGFR, DNA_damage, ERK, TGFBR_stimulus}; level 1 if active inputs are exactly {p14, FRS2, EGFR, DNA_damage, p53, TGFBR_stimulus}; level 1 if active inputs are exactly {p14, FRS2, EGFR, DNA_damage, p53, ERK, TGFBR_stimulus}; level 1 if active inputs are exactly {p14, FRS2, EGFR, MSK, DNA_damage, TGFBR_stimulus}; level 1 if active inputs are exactly {p14, FRS2, EGFR, MSK, DNA_damage, ERK, TGFBR_stimulus}; level 1 if active inputs are exactly {p14, FRS2, EGFR, MSK, DNA_damage, p53, TGFBR_stimulus}; level 1 if active inputs are exactly {p14, FRS2, EGFR, MSK, DNA_damage, p53, ERK, TGFBR_stimulus}; level 1 if active inputs are exactly {p14, FRS2, EGFR, AKT, DNA_damage, TGFBR_stimulus}; level 1 if active inputs are exactly {p14, FRS2, EGFR, AKT, DNA_damage, ERK, TGFBR_stimulus}; level 1 if active inputs are exactly {p14, FRS2, EGFR, AKT, DNA_damage, p53, TGFBR_stimulus}; level 1 if active inputs are exactly {p14, FRS2, EGFR, AKT, DNA_damage, p53, ERK, TGFBR_stimulus}; level 1 if active inputs are exactly {p14, FRS2, EGFR, AKT, MSK, DNA_damage, TGFBR_stimulus}; level 1 if active inputs are exactly {p14, FRS2, EGFR, AKT, MSK, DNA_damage, ERK, TGFBR_stimulus}; level 1 if active inputs are exactly {p14, FRS2, EGFR, AKT, MSK, DNA_damage, p53, TGFBR_stimulus}; level 1 if active inputs are exactly {p14, FRS2, EGFR, AKT, MSK, DNA_damage, p53, ERK, TGFBR_stimulus}; level 1 if active inputs are exactly {FGFR3, DNA_damage, TGFBR_stimulus}; level 1 if active inputs are exactly {FGFR3, DNA_damage, ERK, TGFBR_stimulus}; level 1 if active inputs are exactly {FGFR3, DNA_damage, p53, TGFBR_stimulus}; level 1 if active inputs are exactly {FGFR3, DNA_damage, p53, ERK, TGFBR_stimulus}; level 1 if active inputs are exactly {FGFR3, MSK, DNA_damage, TGFBR_stimulus}; level 1 if active inputs are exactly {FGFR3, MSK, DNA_damage, ERK, TGFBR_stimulus}; level 1 if active inputs are exactly {FGFR3, MSK, DNA_damage, p53, TGFBR_stimulus}; level 1 if active inputs are exactly {FGFR3, MSK, DNA_damage, p53, ERK, TGFBR_stimulus}; level 1 if active inputs are exactly {FGFR3, AKT, DNA_damage, TGFBR_stimulus}; level 1 if active inputs are exactly {FGFR3, AKT, DNA_damage, ERK, TGFBR_stimulus}; level 1 if active inputs are exactly {FGFR3, AKT, DNA_damage, p53, TGFBR_stimulus}; level 1 if active inputs are exactly {FGFR3, AKT, DNA_damage, p53, ERK, TGFBR_stimulus}; level 1 if active inputs are exactly {FGFR3, AKT, MSK, DNA_damage, TGFBR_stimulus}; level 1 if active inputs are exactly {FGFR3, AKT, MSK, DNA_damage, ERK, TGFBR_stimulus}; level 1 if active inputs are exactly {FGFR3, AKT, MSK, DNA_damage, p53, TGFBR_stimulus}; level 1 if active inputs are exactly {FGFR3, AKT, MSK, DNA_damage, p53, ERK, TGFBR_stimulus}; level 1 if active inputs are exactly {FGFR3, EGFR, DNA_damage, TGFBR_stimulus}; level 1 if active inputs are exactly {FGFR3, EGFR, DNA_damage, ERK, TGFBR_stimulus}; level 1 if active inputs are exactly {FGFR3, EGFR, DNA_damage, p53, TGFBR_stimulus}; level 1 if active inputs are exactly {FGFR3, EGFR, DNA_damage, p53, ERK, TGFBR_stimulus}; level 1 if active inputs are exactly {FGFR3, EGFR, MSK, DNA_damage, TGFBR_stimulus}; level 1 if active inputs are exactly {FGFR3, EGFR, MSK, DNA_damage, ERK, TGFBR_stimulus}; level 1 if active inputs are exactly {FGFR3, EGFR, MSK, DNA_damage, p53, TGFBR_stimulus}; level 1 if active inputs are exactly {FGFR3, EGFR, MSK, DNA_damage, p53, ERK, TGFBR_stimulus}; level 1 if active inputs are exactly {FGFR3, EGFR, AKT, DNA_damage, TGFBR_stimulus}; level 1 if active inputs are exactly {FGFR3, EGFR, AKT, DNA_damage, ERK, TGFBR_stimulus}; level 1 if active inputs are exactly {FGFR3, EGFR, AKT, DNA_damage, p53, TGFBR_stimulus}; level 1 if active inputs are exactly {FGFR3, EGFR, AKT, DNA_damage, p53, ERK, TGFBR_stimulus}; level 1 if active inputs are exactly {FGFR3, EGFR, AKT, MSK, DNA_damage, TGFBR_stimulus}; level 1 if active inputs are exactly {FGFR3, EGFR, AKT, MSK, DNA_damage, ERK, TGFBR_stimulus}; level 1 if active inputs are exactly {FGFR3, EGFR, AKT, MSK, DNA_damage, p53, TGFBR_stimulus}; level 1 if active inputs are exactly {FGFR3, EGFR, AKT, MSK, DNA_damage, p53, ERK, TGFBR_stimulus}; level 1 if active inputs are exactly {FGFR3, FRS2, DNA_damage, TGFBR_stimulus}; level 1 if active inputs are exactly {FGFR3, FRS2, DNA_damage, ERK, TGFBR_stimulus}; level 1 if active inputs are exactly {FGFR3, FRS2, DNA_damage, p53, TGFBR_stimulus}; level 1 if active inputs are exactly {FGFR3, FRS2, DNA_damage, p53, ERK, TGFBR_stimulus}; level 1 if active inputs are exactly {FGFR3, FRS2, MSK, DNA_damage, TGFBR_stimulus}; level 1 if active inputs are exactly {FGFR3, FRS2, MSK, DNA_damage, ERK, TGFBR_stimulus}; level 1 if active inputs are exactly {FGFR3, FRS2, MSK, DNA_damage, p53, TGFBR_stimulus}; level 1 if active inputs are exactly {FGFR3, FRS2, MSK, DNA_damage, p53, ERK, TGFBR_stimulus}; level 1 if active inputs are exactly {FGFR3, FRS2, AKT, DNA_damage, TGFBR_stimulus}; level 1 if active inputs are exactly {FGFR3, FRS2, AKT, DNA_damage, ERK, TGFBR_stimulus}; level 1 if active inputs are exactly {FGFR3, FRS2, AKT, DNA_damage, p53, TGFBR_stimulus}; level 1 if active inputs are exactly {FGFR3, FRS2, AKT, DNA_damage, p53, ERK, TGFBR_stimulus}; level 1 if active inputs are exactly {FGFR3, FRS2, AKT, MSK, DNA_damage, TGFBR_stimulus}; level 1 if active inputs are exactly {FGFR3, FRS2, AKT, MSK, DNA_damage, ERK, TGFBR_stimulus}; level 1 if active inputs are exactly {FGFR3, FRS2, AKT, MSK, DNA_damage, p53, TGFBR_stimulus}; level 1 if active inputs are exactly {FGFR3, FRS2, AKT, MSK, DNA_damage, p53, ERK, TGFBR_stimulus}; level 1 if active inputs are exactly {FGFR3, FRS2, EGFR, DNA_damage, TGFBR_stimulus}; level 1 if active inputs are exactly {FGFR3, FRS2, EGFR, DNA_damage, ERK, TGFBR_stimulus}; level 1 if active inputs are exactly {FGFR3, FRS2, EGFR, DNA_damage, p53, TGFBR_stimulus}; level 1 if active inputs are exactly {FGFR3, FRS2, EGFR, DNA_damage, p53, ERK, TGFBR_stimulus}; level 1 if active inputs are exactly {FGFR3, FRS2, EGFR, MSK, DNA_damage, TGFBR_stimulus}; level 1 if active inputs are exactly {FGFR3, FRS2, EGFR, MSK, DNA_damage, ERK, TGFBR_stimulus}; level 1 if active inputs are exactly {FGFR3, FRS2, EGFR, MSK, DNA_damage, p53, TGFBR_stimulus}; level 1 if active inputs are exactly {FGFR3, FRS2, EGFR, MSK, DNA_damage, p53, ERK, TGFBR_stimulus}; level 1 if active inputs are exactly {FGFR3, FRS2, EGFR, AKT, DNA_damage, TGFBR_stimulus}; level 1 if active inputs are exactly {FGFR3, FRS2, EGFR, AKT, DNA_damage, ERK, TGFBR_stimulus}; level 1 if active inputs are exactly {FGFR3, FRS2, EGFR, AKT, DNA_damage, p53, TGFBR_stimulus}; level 1 if active inputs are exactly {FGFR3, FRS2, EGFR, AKT, DNA_damage, p53, ERK, TGFBR_stimulus}; level 1 if active inputs are exactly {FGFR3, FRS2, EGFR, AKT, MSK, DNA_damage, TGFBR_stimulus}; level 1 if active inputs are exactly {FGFR3, FRS2, EGFR, AKT, MSK, DNA_damage, ERK, TGFBR_stimulus}; level 1 if active inputs are exactly {FGFR3, FRS2, EGFR, AKT, MSK, DNA_damage, p53, TGFBR_stimulus}; level 1 if active inputs are exactly {FGFR3, FRS2, EGFR, AKT, MSK, DNA_damage, p53, ERK, TGFBR_stimulus}; level 1 if active inputs are exactly {FGFR3, p14, DNA_damage, TGFBR_stimulus}; level 1 if active inputs are exactly {FGFR3, p14, DNA_damage, ERK, TGFBR_stimulus}; level 1 if active inputs are exactly {FGFR3, p14, DNA_damage, p53, TGFBR_stimulus}; level 1 if active inputs are exactly {FGFR3, p14, DNA_damage, p53, ERK, TGFBR_stimulus}; level 1 if active inputs are exactly {FGFR3, p14, MSK, DNA_damage, TGFBR_stimulus}; level 1 if active inputs are exactly {FGFR3, p14, MSK, DNA_damage, ERK, TGFBR_stimulus}; level 1 if active inputs are exactly {FGFR3, p14, MSK, DNA_damage, p53, TGFBR_stimulus}; level 1 if active inputs are exactly {FGFR3, p14, MSK, DNA_damage, p53, ERK, TGFBR_stimulus}; level 1 if active inputs are exactly {FGFR3, p14, AKT, DNA_damage, TGFBR_stimulus}; level 1 if active inputs are exactly {FGFR3, p14, AKT, DNA_damage, ERK, TGFBR_stimulus}; level 1 if active inputs are exactly {FGFR3, p14, AKT, DNA_damage, p53, TGFBR_stimulus}; level 1 if active inputs are exactly {FGFR3, p14, AKT, DNA_damage, p53, ERK, TGFBR_stimulus}; level 1 if active inputs are exactly {FGFR3, p14, AKT, MSK, DNA_damage, TGFBR_stimulus}; level 1 if active inputs are exactly {FGFR3, p14, AKT, MSK, DNA_damage, ERK, TGFBR_stimulus}; level 1 if active inputs are exactly {FGFR3, p14, AKT, MSK, DNA_damage, p53, TGFBR_stimulus}; level 1 if active inputs are exactly {FGFR3, p14, AKT, MSK, DNA_damage, p53, ERK, TGFBR_stimulus}; level 1 if active inputs are exactly {FGFR3, p14, EGFR, DNA_damage, TGFBR_stimulus}; level 1 if active inputs are exactly {FGFR3, p14, EGFR, DNA_damage, ERK, TGFBR_stimulus}; level 1 if active inputs are exactly {FGFR3, p14, EGFR, DNA_damage, p53, TGFBR_stimulus}; level 1 if active inputs are exactly {FGFR3, p14, EGFR, DNA_damage, p53, ERK, TGFBR_stimulus}; level 1 if active inputs are exactly {FGFR3, p14, EGFR, MSK, DNA_damage, TGFBR_stimulus}; level 1 if active inputs are exactly {FGFR3, p14, EGFR, MSK, DNA_damage, ERK, TGFBR_stimulus}; level 1 if active inputs are exactly {FGFR3, p14, EGFR, MSK, DNA_damage, p53, TGFBR_stimulus}; level 1 if active inputs are exactly {FGFR3, p14, EGFR, MSK, DNA_damage, p53, ERK, TGFBR_stimulus}; level 1 if active inputs are exactly {FGFR3, p14, EGFR, AKT, DNA_damage, TGFBR_stimulus}; level 1 if active inputs are exactly {FGFR3, p14, EGFR, AKT, DNA_damage, ERK, TGFBR_stimulus}; level 1 if active inputs are exactly {FGFR3, p14, EGFR, AKT, DNA_damage, p53, TGFBR_stimulus}; level 1 if active inputs are exactly {FGFR3, p14, EGFR, AKT, DNA_damage, p53, ERK, TGFBR_stimulus}; level 1 if active inputs are exactly {FGFR3, p14, EGFR, AKT, MSK, DNA_damage, TGFBR_stimulus}; level 1 if active inputs are exactly {FGFR3, p14, EGFR, AKT, MSK, DNA_damage, ERK, TGFBR_stimulus}; level 1 if active inputs are exactly {FGFR3, p14, EGFR, AKT, MSK, DNA_damage, p53, TGFBR_stimulus}; level 1 if active inputs are exactly {FGFR3, p14, EGFR, AKT, MSK, DNA_damage, p53, ERK, TGFBR_stimulus}; level 1 if active inputs are exactly {FGFR3, p14, FRS2, DNA_damage, TGFBR_stimulus}; level 1 if active inputs are exactly {FGFR3, p14, FRS2, DNA_damage, ERK, TGFBR_stimulus}; level 1 if active inputs are exactly {FGFR3, p14, FRS2, DNA_damage, p53, TGFBR_stimulus}; level 1 if active inputs are exactly {FGFR3, p14, FRS2, DNA_damage, p53, ERK, TGFBR_stimulus}; level 1 if active inputs are exactly {FGFR3, p14, FRS2, MSK, DNA_damage, TGFBR_stimulus}; level 1 if active inputs are exactly {FGFR3, p14, FRS2, MSK, DNA_damage, ERK, TGFBR_stimulus}; level 1 if active inputs are exactly {FGFR3, p14, FRS2, MSK, DNA_damage, p53, TGFBR_stimulus}; level 1 if active inputs are exactly {FGFR3, p14, FRS2, MSK, DNA_damage, p53, ERK, TGFBR_stimulus}; level 1 if active inputs are exactly {FGFR3, p14, FRS2, AKT, DNA_damage, TGFBR_stimulus}; level 1 if active inputs are exactly {FGFR3, p14, FRS2, AKT, DNA_damage, ERK, TGFBR_stimulus}; level 1 if active inputs are exactly {FGFR3, p14, FRS2, AKT, DNA_damage, p53, TGFBR_stimulus}; level 1 if active inputs are exactly {FGFR3, p14, FRS2, AKT, DNA_damage, p53, ERK, TGFBR_stimulus}; level 1 if active inputs are exactly {FGFR3, p14, FRS2, AKT, MSK, DNA_damage, TGFBR_stimulus}; level 1 if active inputs are exactly {FGFR3, p14, FRS2, AKT, MSK, DNA_damage, ERK, TGFBR_stimulus}; level 1 if active inputs are exactly {FGFR3, p14, FRS2, AKT, MSK, DNA_damage, p53, TGFBR_stimulus}; level 1 if active inputs are exactly {FGFR3, p14, FRS2, AKT, MSK, DNA_damage, p53, ERK, TGFBR_stimulus}; level 1 if active inputs are exactly {FGFR3, p14, FRS2, EGFR, DNA_damage, TGFBR_stimulus}; level 1 if active inputs are exactly {FGFR3, p14, FRS2, EGFR, DNA_damage, ERK, TGFBR_stimulus}; level 1 if active inputs are exactly {FGFR3, p14, FRS2, EGFR, DNA_damage, p53, TGFBR_stimulus}; level 1 if active inputs are exactly {FGFR3, p14, FRS2, EGFR, DNA_damage, p53, ERK, TGFBR_stimulus}; level 1 if active inputs are exactly {FGFR3, p14, FRS2, EGFR, MSK, DNA_damage, TGFBR_stimulus}; level 1 if active inputs are exactly {FGFR3, p14, FRS2, EGFR, MSK, DNA_damage, ERK, TGFBR_stimulus}; level 1 if active inputs are exactly {FGFR3, p14, FRS2, EGFR, MSK, DNA_damage, p53, TGFBR_stimulus}; level 1 if active inputs are exactly {FGFR3, p14, FRS2, EGFR, MSK, DNA_damage, p53, ERK, TGFBR_stimulus}; level 1 if active inputs are exactly {FGFR3, p14, FRS2, EGFR, AKT, DNA_damage, TGFBR_stimulus}; level 1 if active inputs are exactly {FGFR3, p14, FRS2, EGFR, AKT, DNA_damage, ERK, TGFBR_stimulus}; level 1 if active inputs are exactly {FGFR3, p14, FRS2, EGFR, AKT, DNA_damage, p53, TGFBR_stimulus}; level 1 if active inputs are exactly {FGFR3, p14, FRS2, EGFR, AKT, DNA_damage, p53, ERK, TGFBR_stimulus}; level 1 if active inputs are exactly {FGFR3, p14, FRS2, EGFR, AKT, MSK, DNA_damage, TGFBR_stimulus}; level 1 if active inputs are exactly {FGFR3, p14, FRS2, EGFR, AKT, MSK, DNA_damage, ERK, TGFBR_stimulus}; level 1 if active inputs are exactly {FGFR3, p14, FRS2, EGFR, AKT, MSK, DNA_damage, p53, TGFBR_stimulus}; level 1 if active inputs are exactly {FGFR3, p14, FRS2, EGFR, AKT, MSK, DNA_damage, p53, ERK, TGFBR_stimulus}; otherwise 0
   inputs: AKT (regulates), p14 (regulates), EGFR (regulates), p53 (regulates), FGFR3 (regulates), MSK (regulates), FRS2 (regulates), ERK (regulates), DNA_damage (regulates), TGFBR_stimulus (regulates)
- FGFR3: level 1 if active inputs are exactly {FGFR3_stimulus}; otherwise 0
   inputs: EGFR (regulates), FGFR3 (regulates), FRS2 (regulates), TGFBR_stimulus (regulates), FGFR3_stimulus (regulates)